MNXR106273: Mitochondrial Carrier (MC)

Reaction: phosphoenolpyruvate (MNXM73) [side 1] + isocitrate(3-) (MNXM89661) [side 2] = phosphoenolpyruvate (MNXM73) [side 2] + isocitrate(3-) (MNXM89661) [side 1]
Mass and charge balanced. Transport between compartments.
Compounds:
- phosphoenolpyruvate (MNXM73; chebi:58702), C3H2O6P, charge -3, SMILES C=C(OP(=O)([O-])[O-])C(=O)[O-]
- isocitrate(3-) (MNXM89661; chebi:16087), C6H5O7, charge -3, SMILES O=C([O-])CC(C(=O)[O-])C(O)C(=O)[O-]
EC numbers: 2.A.29.7.2

The same reaction in each source database:
- BiGG r2393 (Mitochondrial Carrier (MC)): Isocitrate [cytosol] + Phosphoenolpyruvate [mitochondrion] = Phosphoenolpyruvate [cytosol] + Isocitrate [mitochondrion]
- VMH r2393: Phosphoenolpyruvate [cytosol] + Isocitrate [mitochondrion] => Phosphoenolpyruvate [mitochondrion] + Isocitrate [cytosol]
